Reaction: H(+) (MNXM1) [side 1] + ADP (MNXM40333) [side 1] + cyclosporin A metabolite M17 (MNXM744613) [side 2] + phosphate (MNXM9) [side 1] = ATP (MNXM3) [side 1] + cyclosporin A metabolite M17 (MNXM744613) [side 1] + H2O (WATER) [side 1]
Mass and charge balanced. Transport between compartments.

The same reaction in each source database:
- BiGG: ADP C10H12N5O10P2 [cytosol] + H+ [cytosol] + Phosphate [cytosol] + AM1 (cyclosporine) [extracellular] = ATP C10H12N5O13P3 [cytosol] + H2O H2O [cytosol] + AM1 (cyclosporine) [cytosol]
- VMH: Water [cytosol] + ATP [cytosol] + AM1 (cyclosporine) [cytosol] => h [cytosol] + ADP [cytosol] + hydrogenphosphate [cytosol] + AM1 (cyclosporine) [extracellular]

Names: Efflux of AM1-cyclosporine into bile

Source identifiers: BiGG Am1CSAteb, VMH Am1CSAteb
MetaNetX MNXR154837
